Pathway figure: Relation between the Activated Methyl Cycle (AMC) and AI-2 production in bacteria
Paper: Lack of genomic evidence of AI-2 receptors suggests a non-quorum sensing role for luxS in most bacteria. Fabio Rezzonico, et al. BMC Microbiol. 2008;8:154-154. PMC2561040, Figure 1

Caption: Relation between the Activated Methyl Cycle (AMC) and AI-2 production in bacteria. The AMC is responsible for the generation of the major methyl donor in the cell, S-adenosyl-L-methionine (SAM) and the recycling of methionine by detoxification of S-adenosyl-L-homocysteine (SAH). LuxS takes part in this cycle by salvaging the homocysteine moiety from the cycle intermediate S-ribosyl-homocysteine (SRH). As a by-product of this reaction the direct AI-2 precursor 4,5-dihydroxy-2,3-pentadione (DPD) is formed. DPD undergoes further reactions to form distinct biologically active signal molecules generically termed AI-2. (2S,4S)-2-methyl-2,3,3,4-tetrahydroxytetrahydrofuran-borate (S-THMF-borate), the AI-2 signal of Vibrionales, is produced without the help on any known enzyme in the presence of boric acid (lower pathway), while in other bacteria (e.g., S. typhimurium) DPD rearranges spontaneously to form (2R,4S)-2-methyl-2,3,3,4-tetrahydroxytetrahydrofuran (R-THMF) as AI-2 signal (upper pathway). CH3-THPG: N5-methyltetrahydropteroryl glutamate, CH3-THF: N5-methyltetrahydrofolate.
